Automatic matches of the figure's words to Homo sapiens gene names (unchecked): TLR8, TLR3, TLR7, MYD88, MAVS, IRAK4, IRAK1, TBK1, IRF3, IRF7

Caption: A working model for the inhibition of TLR3-mediated signal transduction by JEV NS1 and NS4B. JEV NS1 interacts with TLR3 and TRIF and may promote their degradation via the autophagolysosomal pathway. Furthermore, the inhibitory effect of JEV NS1 on TLR3-mediated signal transduction, enhanced by NS4B, further synergistically promotes JEV replication (by Figdraw)
Paper: Japanese encephalitis virus NS1 and NS4B synergistically target TLR3 signaling to promote viral replication. Quan Zeng, et al. mBio. 2026 Jun;17(6). PMC13251397, F8
Pathway figure: Working model for the inhibition of TLR3-mediated signal transduction by JEV NS1 and NS4B
